Pathway figure: Terpene synthesis pathway
Paper: Progress in the Metabolic Engineering of Yarrowia lipolytica for the Synthesis of Terpenes. Shun-Cheng Liu, et al. Biodes Res. 2024 Nov 12;6(NA). PMC11555184, F1
Text mining of the figure suggests these Homo sapiens genes: CTSL, NLN, SLC16A1, MCAT, MCPH1, HMGA1, CXCL9, CMPK1, GNB1, PAFAH1B1, YWHAE, SF3B1, TET2, ASXL1, GATA3, MSX2

Caption: The terpene synthesis pathway. Terpenes are synthesized via the MEP pathway in prokaryotes and via the MVA pathway in eukaryotes such as yeast. Both of these synthesis pathways occur in plants. HDR, 1-hydroxy-2-methyl-2-(E)-butenyl-4-diphosphate reductase; HDS, 1-hydroxy-2-methyl-2-(E)-butenyl-4-diphosphate synthase; MDS, 2C-methyl-d-erythritol-2,4-cyclodiphosphate synthase; CMK, 4-diphosphocytidyl-2C-methyl-d-erythritol kinase; MCT, 4-diphosphocytidyl-2C-methyl-d-erythritol cytidylyltransferase; DXR, 1-deoxy-d-xylulose 5-phosphate reductoisomerase; DXS, 1-deoxy-d-xylulose 5-phosphate synthase; Erg10, acetyl-CoA C-acetyltransferase; Erg13, hydroxymethylglutaryl-CoA synthase; HMGR, hydroxymethylglutaryl-CoA reductase; Erg12, mevalonate kinase; Erg8, phosphomevalonate kinase; Erg19, mevalonate pyrophosphate decarboxylase; IDI, isopentenyl-diphosphate isomerase; Erg20, farnesyl diphosphate synthase
